Representation of genes of the vascular endothelial growth factor (VEGF) signaling pathway and the sites at which bevacizumab, sorafenib, sunitinib, brivanib, and cilengitide are known to act
Vascular endothelial growth factor pathway. Michael L. Maitland, et al. Pharmacogenet Genomics. ;20(5):346-349. PMC3086058, F1

Text mining of the figure suggests these Homo sapiens genes: FLT1, VEGFB, VEGFA, FGF2, TIMP3, PIGF, NRP1, KDR, CRK, CSK, FRS2, GRB2, SOS1, RAF1, NOS3
